4-hydroxyphenylpyruvate oxidase
EC 1.2.3.13
Class: Oxidoreductases > Acting on the aldehyde or oxo group of donors > With oxygen as acceptor
Systematic name: 4-hydroxyphenylpyruvate:oxygen oxidoreductase (decarboxylating)

Reaction
  2 4-hydroxyphenylpyruvate + O2 = 2 4-hydroxyphenylacetate + 2 CO2

Reactions in KEGG
  2 3-(4-Hydroxyphenyl)pyruvate + Oxygen <=> 2 4-Hydroxyphenylacetate + 2 CO2 (R00042)

Substrates
  4-hydroxyphenylpyruvate; O2

Products
  4-hydroxyphenylacetate; CO2

Pathways
  Tyrosine metabolism (map00350)

Comment
  Involved in tyrosine degradation pathway in Arthrobacter sp.

History
  EC 1.2.3.13 created 2000

References
  Blakley ER. The catabolism of L-tyrosine by an Arthrobacter sp. Can J Microbiol 23:1128-39 (1977) PMID:20216
